# SULT1A3 substrate
KEGG drug group DG03291

[Class]
- Metabolizing enzyme substrate

[Members]
- D12757  Albuterol and budesonide  <US>
